# Apyrase (gene APY, UniProt E0D877, HMDBP13373); also called ATP-diphosphatase, ATP-diphosphohydrolase, Adenosine diphosphatase, ADPase

Organism: Aedes albopictus
EC: 3.6.1.5
Specific function: Facilitates hematophagy by inhibiting ADP-dependent platelet aggregation in the host. May reduce probing time by facilitating the speed of locating blood. Platelet aggregation was inhibited by 6% when 0.4 uM recombinant apyrase was added and by 9.5% when the concentration of recombinant apyrase was 0.8 uM.
Domains: 5_nucleotid_C (PF02872), Metallophos (PF00149)

## Associated metabolites
Apyrase

## Gene Ontology
Biological process: nucleotide catabolic process
Cellular component: extracellular region
Molecular function: dATP phosphohydrolase activity; metal ion binding; ATP binding; GTP phosphohydrolase activity; dUTP phosphohydrolase activity; dTTP phosphohydrolase activity; dGTP phosphohydrolase activity; dCTP phosphohydrolase activity; hydrolase activity, acting on ester bonds; 8-oxo-dGTP phosphohydrolase activity

## References
PMID 21842387, PMID 17244540